MNXR160655: Transport of PheLysPro, Extracellular

Reaction: PMF (MNXM01) [side 1] + Phenylalanyl-Lysyl-Proline (MNXM744838) [side 1] = PMF (MNXM01) [side 2] + Phenylalanyl-Lysyl-Proline (MNXM744838) [side 2]
Mass and charge balanced. Transport between compartments.

The same reaction in each source database:
- BiGG PHELYSPROt (Transport of PheLysPro, Extracellular): H+ [cytosol] + Phenylalanyl-Lysyl-Proline [cytosol] = H+ [extracellular] + Phenylalanyl-Lysyl-Proline [extracellular]
- VMH PHELYSPROt: h [extracellular] + Phenylalanyl-Lysyl-Proline [extracellular] => h [cytosol] + Phenylalanyl-Lysyl-Proline [cytosol]
